Drug group: Methoxamine
KEGG drug group DG00219

## Class
- Cardiovascular agent
- DG01703  Cardiotonic
- DG01702  Phenethylamine cardiotonic
- DG01456  Adrenergic receptor agonist
- DG01450  alpha-Adrenergic receptor agonist
- DG01448  alpha1-Adrenergic receptor agonist

## Members
- D08201  Methoxamine (BAN)
- D01020  Methoxamine hydrochloride (JAN)

## Comment
- ATC code: C01CA10
